SMAD4-SKI complex

Organism: Homo sapiens

Subunits
Ski oncogene (SKI, UniProt P12755). May play a role in terminal differentiation of skeletal muscle cells but not in the determination of cells to the myogenic lineage. Functions as a repressor of TGF-beta signaling.
Mothers against decapentaplegic homolog 4 (SMAD4, UniProt Q13485). In muscle physiology, plays a central role in the balance between atrophy and hypertrophy. When recruited by MSTN, promotes atrophy response via phosphorylated SMAD2/4. MSTN decrease causes SMAD4 release and subsequent recruitment by the BMP pathway to promote hypertrophy via phosphorylated SMAD1/5/8. Acts synergistically with SMAD1 and YY1 in bone morphogenetic protein (BMP)-mediated cardiac-specific gene expression. Binds to SMAD binding elements (SBEs) (5'-GTCT/AGAC-3') within BMP response element (BMPRE) of cardiac activating regions (By similarity). Common SMAD (co-SMAD) is the coactivator and mediator of signal transduction by TGF-beta (transforming growth factor). Component of the heterotrimeric SMAD2/SMAD3-SMAD4 complex that forms in the nucleus and is required for the TGF-mediated signaling. Promotes binding of the SMAD2/SMAD4/FAST-1 complex to DNA and provides an activation function required for SMAD1 or SMAD2 to stimulate transcription. Component of the multimeric SMAD3/SMAD4/JUN/FOS complex which forms at the AP1 promoter site; required for synergistic transcriptional activity in response to TGF-beta. May act as a tumor suppressor. Positively regulates PDPK1 kinase activity by stimulating its dissociation from the 14-3-3 protein YWHAQ which acts as a negative regulator.